L-tryptophan degradation via kynurenine pathway in Ralstonia nicotianae (strain ATCC BAA-1114 / GMI1000) (Ralstonia solanacearum)

Class: Amino-acid degradation

Sub-pathway: L-kynurenine from L-tryptophan
Step 1 of 2: Tryptophan 2,3-dioxygenase 1, gene kynA1 (RSc0758), UniProt Q8Y1D2, EC 1.13.11.11
  L-tryptophan + O2 = N-formyl-L-kynurenine [RHEA:24536]
  Cofactors: heme
  Evidence for the pathway: by sequence model
Step 1 of 2: Tryptophan 2,3-dioxygenase 2, gene kynA2 (RSp0694), UniProt Q8XRY7, EC 1.13.11.11
  L-tryptophan + O2 = N-formyl-L-kynurenine [RHEA:24536]
  Cofactors: heme
  Function: Heme-dependent dioxygenase that catalyzes the oxidative cleavage of the L-tryptophan (L-Trp) pyrrole ring and converts L-tryptophan to N-formyl-L-kynurenine. Catalyzes the oxidative cleavage of the indole moiety.
  Evidence for the pathway: by sequence model
Step 2 of 2: Kynurenine formamidase, gene kynB (RSc0760), UniProt Q8Y1D0, EC 3.5.1.9
  N-formyl-L-kynurenine + H2O = L-kynurenine + formate + H(+) [RHEA:13009]
  Cofactors: Zn(2+)
  Function: Catalyzes the hydrolysis of N-formyl-L-kynurenine to L-kynurenine, the second step in the kynurenine pathway of tryptophan degradation.
  Evidence for the pathway: by sequence model
